Reaction: Octanoyl-CoA + Ferricenium hexafluorophosphate <-> trans-Oct-2-enoyl-CoA + Ferrocene + Hexafluorophosphate (SABIO-RK)

Homo sapiens: medium-chain-acyl-CoA dehydrogenase (EC 1.3.8.7), ACADM (P11310). Source: Recombinant Human Liver Medium-Chain Acyl-CoA Dehydrogenase: Purification, Charaterization, and Mechanism of Interactions with Functionally Diverse C8-CoA Molecules (PMID 7578106).
  Ferricenium hexafluorophosphate + Octanoyl-CoA => trans-Oct-2-enoyl-CoA + Hexafluorophosphate + Ferrocene; tissue liver; recombinant; pH 7.6, 25 °C; Km(Ferricenium hexafluorophosphate) 6.9e-05 M, kcat 19.2 ± 0.3 s^-1, concentration(Ferricenium hexafluorophosphate) 0.00025 to 0.00035 M, Km(Octanoyl-CoA) 3e-06 ± 3e-07 M
Homo sapiens: medium-chain-acyl-CoA dehydrogenase (EC 1.3.8.7), ACADM (P11310). Source: Medium-Long-Chain Chimeric Human Acyl-Coa Dehydrogenase: Medium-Chain Enzyme with the Active Center Base Arrangement of Long-Chain Acyl-CoA Dehydrogenase (PMID 8823175).
  Octanoyl-CoA + Ferricenium hexafluorophosphate => Ferrocene + trans-Oct-2-enoyl-CoA + Hexafluorophosphate; recombinant; pH 7.6, 25 °C; Km(Octanoyl-CoA) 3.4e-06 M, Vmax/Km(1-Indanole) 4.8e+06 M^-1 s^-1, Vmax 16.33 s^-1, concentration(Ferricenium hexafluorophosphate) 0.0002 M
  Ferricenium hexafluorophosphate + Octanoyl-CoA => trans-Oct-2-enoyl-CoA + Hexafluorophosphate + Ferrocene
  Octanoyl-CoA + Ferricenium hexafluorophosphate => Ferrocene + trans-Oct-2-enoyl-CoA + Hexafluorophosphate
Homo sapiens: long-chain-acyl-CoA dehydrogenase (EC 1.3.8.8), ACADL (P28330). Source: Medium-Long-Chain Chimeric Human Acyl-Coa Dehydrogenase: Medium-Chain Enzyme with the Active Center Base Arrangement of Long-Chain Acyl-CoA Dehydrogenase (PMID 8823175).
  Octanoyl-CoA + Ferricenium hexafluorophosphate => trans-Oct-2-enoyl-CoA + Ferrocene + Hexafluorophosphate; recombinant; pH 7.6, 25 °C; concentration(Ferricenium hexafluorophosphate) 0.0002 M, Km(Octanoyl-CoA) 8e-06 M, Vmax/Km(Octanoyl-CoA) 9.333e+05 M^-1 s^-1, Vmax 7.5 s^-1
Sus scrofa: medium-chain-acyl-CoA dehydrogenase (EC 1.3.8.7), ACADM (P41367). Source: Recombinant Human Liver Medium-Chain Acyl-CoA Dehydrogenase: Purification, Charaterization, and Mechanism of Interactions with Functionally Diverse C8-CoA Molecules (PMID 7578106).
  Octanoyl-CoA + Ferricenium hexafluorophosphate => trans-Oct-2-enoyl-CoA + Ferrocene + Hexafluorophosphate; tissue kidney; pH 7.6, 25 °C; concentration(Ferricenium hexafluorophosphate) 0.00025 to 0.00035 M, Km(Octanoyl-CoA) 3.6e-06 ± 1e-07 M, kcat 20.6 ± 0.2 s^-1